Statin inhibition of cholesterol production
Homo sapiens pathway, WikiPathways WP430
Classified as: cardiovascular system disease; hepatocyte; statin drug pathway; enterocyte

Statins inhibit endogenous cholesterol production by competitive inhibition of HMG-CoA reductase (HMGCR), the enzyme that catalyzes conversion of HMG-CoA to mevalonate, an early rate-limiting step in cholesterol synthesis. This pathway delineates genes involved in statin pharmacogenomics, including genes involved in mediating the effects of statins on plasma lipoprotein metabolism. 

Sources: PharmGKB and Wikipedia

Proteins on this pathway have targeted assays available via the CPTAC Assay Portal.

Interactions:
- HMG-CoA is converted to Mevalonate (catalysed by HMGCR (itself inhibited by Statin))
- Mevalonate leads to Squalene + [Mevalonate arm in more detail] (catalysed by FDFT1; dashed line)
- Squalene leads to Cholesterol (catalysed by SQLE; dashed line)
- Cholesterol is converted to Cholic Acid (catalysed by CYP7A1)
- Cholesterol is converted to Cholesterol ester (catalysed by SOAT1)
- Cholesterol ester -- Cholesterol ester (catalysed by MTTP:PDIA2 complex)
- Cholesterol ester -- (APOC2, APOC3, APOC1, APOA5, APOB, APOE)
- DAG leads to Triglyceride (also taking part, side not shown in the drawing: Acyl-CoA, Phospholipid; catalysed by DGAT1)
- Triglyceride -- Triglyceride (catalysed by MTTP:PDIA2 complex)
- Triglyceride -- (APOC2, APOC3, APOC1, APOA5, APOB, APOE)
- Fatty acid leads to Acyl-CoA (catalysed by Acyl-CoA synthetase (ACSS1))
- Phospholipid -- Phospholipid (catalysed by MTTP:PDIA2 complex)
- Phospholipid -- (APOC2, APOC3, APOC1, APOA5, APOB, APOE)
- VLDL is converted to IDL (catalysed by LPL)
- VLDL <=> HDL
- IDL -- IDL (catalysed by LRP1)
- IDL is converted to LDL (catalysed by LIPC)
- IDL is converted to Cholesterol
- LDL -- LDL (catalysed by LDLR)
- LDL is converted to Cholesterol
- HDL -- HDL (catalysed by SCARB1)
- HDL <=> IDL (catalysed by CETP)
- HDL is converted to Cholesterol
- Lipoproteins is converted to HDL (catalysed by APOA1:PLTP:APOA2 complex)
- Lipoproteins is converted to HDL (catalysed by APOA4)
- Cholesterol -- Cholesterol (catalysed by ABCA1)
- Cholesterol is converted to HDL (catalysed by LCAT)
- Cholesterol leads to Cholesterol (catalysed by Group object (ABCG8, ABCG5))
- (MIR33A, MIR33B) inhibits ABCA1

Genes and proteins (31): ABCA1, ABCG8, APOA1, APOA4, APOC2, MIR33A, APOC3, APOC1, APOA5, CYP7A1, SCARB1, PLTP, ABCG5, APOA2, LCAT, LDLR, APOB, DGAT1, LPL, MIR33B, SQLE, LIPC, SOAT1, APOE, LRP1, FDFT1, ACSS1, CETP, HMGCR, MTTP, PDIA2

Metabolites: Cholesterol (CAS 57-88-5), Squalene (HMDB0000256), Acyl-CoA (CHEBI:17984), Phospholipid (KEGG Compound C00865), DAG (KEGG Compound C00165), VLDL (CHEBI:39027), Cholesterol ester (KEGG Compound C02530), Statin (CHEBI:35664), HMG-CoA (HMDB0001375), IDL (CHEBI:132933), Lipoproteins (CHEBI:6495), Mevalonate (CHEBI:25350), HDL (CHEBI:47775), Fatty acid (KEGG Compound C00162), Cholic Acid (CAS 81-25-4), LDL (CHEBI:47774), Triglyceride (KEGG Compound C00422)

Linked pathways: Mevalonate arm in more detail
Diagram labels: Liver cell; Plasma; Enterocyte; Peripheral tissues
References:
- Wetterau JR et al. (1997) Microsomal triglyceride transfer protein. Biochim Biophys Acta. PMID 9106493
- Chen H et al. (2000) Direct effects of statins on cells primarily involved in atherosclerosis. Hypertens Res. PMID 10770267